RHEA:34443: dTDP-4-amino-4,6-dideoxy-D-galactose acyltransferase

Enzyme classification: EC 2.3.1.210, dTDP-4-amino-4,6-dideoxy-D-galactose acyltransferase
Equation: dTDP-4-amino-4,6-dideoxy-alpha-D-galactose + acetyl-CoA = dTDP-4-acetamido-4,6-dideoxy-alpha-D-galactose + CoA + H(+)
Left side:
- dTDP-4-amino-4,6-dideoxy-alpha-D-galactose [dTDP-4-amino-4,6-dideoxy-α-D-galactose(1−)]: CHEBI:68492; formula C16H26N3O14P2, charge -1; SMILES Cc1cn([C@H]2C[C@H](O)[C@@H](COP(=O)([O-])OP(=O)([O-])O[C@H]3O[C@H](C)[C@H]([NH3+])[C@H](O)[C@H]3O)O2)c(=O)[nH]c1=O
- acetyl-CoA [acetyl-CoA(4−)]: CHEBI:57288; formula C23H34N7O17P3S, charge -4; SMILES CC(=O)SCCNC(=O)CCNC(=O)[C@H](O)C(C)(C)COP(=O)([O-])OP(=O)([O-])OC[C@H]1O[C@@H](n2cnc3c(N)ncnc32)[C@H](O)[C@@H]1OP(=O)([O-])[O-]
Right side:
- dTDP-4-acetamido-4,6-dideoxy-alpha-D-galactose [dTDP-4-acetamido-4,6-dideoxy-α-D-galactose(2−)]: CHEBI:68493; formula C18H27N3O15P2, charge -2; SMILES CC(=O)N[C@@H]1[C@H](O)[C@@H](O)[C@@H](OP(=O)([O-])OP(=O)([O-])OC[C@H]2O[C@@H](n3cc(C)c(=O)[nH]c3=O)C[C@@H]2O)O[C@@H]1C
- CoA [coenzyme A(4−)]: CHEBI:57287; formula C21H32N7O16P3S, charge -4; SMILES CC(C)(COP(=O)([O-])OP(=O)([O-])OC[C@H]1O[C@@H](n2cnc3c(N)ncnc32)[C@H](O)[C@@H]1OP(=O)([O-])[O-])[C@@H](O)C(=O)NCCC(=O)NCCS
- H(+) [hydron]: CHEBI:15378; formula H, charge 1; SMILES [H+]
Reaction SMILES (left to right): CC1=CN([C@H]2C[C@H](O)[C@@H](COP(=O)([O-])OP(=O)([O-])O[C@H]3O[C@H](C)[C@H]([NH3+])[C@H](O)[C@H]3O)O2)C(=O)NC1=O.CC(=O)SCCNC(=O)CCNC(=O)[C@H](O)C(C)(C)COP(=O)([O-])OP(=O)([O-])OC[C@H]1O[C@@H](N2C=NC3=C2N=CN=C3N)[C@H](O)[C@@H]1OP(=O)([O-])[O-]>>CC(=O)N[C@@H]1[C@H](O)[C@@H](O)[C@@H](OP(=O)([O-])OP(=O)([O-])OC[C@H]2O[C@@H](N3C=C(C)C(=O)NC3=O)C[C@@H]2O)O[C@@H]1C.CC(C)(COP(=O)([O-])OP(=O)([O-])OC[C@H]1O[C@@H](N2C=NC3=C2N=CN=C3N)[C@H](O)[C@@H]1OP(=O)([O-])[O-])[C@@H](O)C(=O)NCCC(=O)NCCS.[H+]
Status: approved, chemically balanced.
Cross-references: EcoCyc TDPFUCACTRANS-RXN; MetaCyc TDPFUCACTRANS-RXN; KEGG R10142
Specific form of: 

Enzymes curated in Swiss-Prot (2 proteins, 2 organisms):
- Escherichia coli O6:H1 (strain CFT073 / ATCC 700928 / UPEC): wecD, dTDP-fucosamine acetyltransferase (Q8FBQ3; experimental; PMID:16855251)
- Escherichia coli (strain K12): wecD, dTDP-fucosamine acetyltransferase (P27832; by sequence model)

Literature: PMID:16855251
